rimtuzalcap
Type: synthetic organic

Targets:
KCa1.1 [KCNMA1] (allosteric modulator, activation; human)
KCa2.2 [KCNN2] (activator; pIC50 5.3; human; PMID 40470184)